Phosphorelay intermediate protein YPD1 (YPD1, UniProt Q07688)

Organism: Saccharomyces cerevisiae S288C

Function
Phosphorelay intermediate protein that is part of the branched SLN1-YPD1-SKN7/SSK1 two-component regulatory system, which controls activity of the HOG1 pathway and gene expression in response to changes in the osmolarity of the extracellular environment. Catalyzes the phosphoryl group transfer from the membrane-bound osmosensing histidine kinase SLN1 to two distinct response regulator proteins, SSK1 in the cytoplasm, and transcription factor SKN7 in the nucleus.

Regulation
Osmosensing histidine protein kinase SLN1 activates (+) Phosphorelay intermediate protein YPD1
Phosphorelay intermediate protein YPD1 inhibits (-) Phosphorylated Osmolarity two-component system protein SSK1